a hydroxylated carboxylate (cpd44298) in ModelSEED biochemistry

MetaCyc Hydroxy-carboxylates

Formed in:
- a hydroxylated carboxylate [inside] <=> a hydroxylated carboxylate [outside] (rxn58858)